# The Chloroplast Outer Membrane Porin (Oep23) Family (TC 1.B.77)

Transporter Classification Database family. Class 1: Channels/Pores; subclass 1.B: β-Barrel Porins.

Oep23 is found in the entire plant lineage from green algae to flowering plants. It is expressed in all organs and developmental states tested so far. The reconstituted recombinant protein Oep23 from pea forms a high conductance ion channel with a maximal conductance in the fully open state of 466 ± 14pS at a holding potential of +100 mV (in 250 mM KCl) (Goetze et al. 2015). The Oep23 channel is cation-selective (PK+ : PCl- = 15 : 1) with a voltage-dependent open probability of maximal Vmem = 0 mV. Oep23 activity appears to be a single channel unit that does not assemble into a multiple pore complex like bacterial type porins or mitochondrial voltage dependent anion channels. Thus, Oep23s are ion channels in the outer envelope of chloroplasts involved in solute exchange (Goetze et al. 2015)

The generalized reaction catalyzed by Oep23 is:

solutes (out) ↔ soutes (in)